MNXR179851: R_perillic_acid_CoA_ligase__ADP_forming_

Reaction: 9 H(+) + 2 perillate + ATP + 2 CoA = ADP + 2 perillyl-coenzyme A + phosphate + H2O
Mass and charge balanced.
Compounds:
- H(+) (MNXM1; mnx:PROTON), H, charge 1, SMILES [H+]
- perillate (MNXM2414; chebi:62641), C10H13O2, charge -1, SMILES C=C(C)C1CC=C(C(=O)[O-])CC1
- ATP (MNXM3; chebi:30616), C10H12N5O13P3, charge -4, SMILES NC1=NC=NC2=C1N=CN2[C@@H]1O[C@H](COP(=O)([O-])OP(=O)([O-])OP(=O)([O-])[O-])[C@@H](O)[C@H]1O
- CoA (MNXM727276; chebi:57287), C21H32N7O16P3S, charge -4, SMILES CC(C)(COP(=O)([O-])OP(=O)([O-])OC[C@H]1O[C@@H](N2C=NC3=C2N=CN=C3N)[C@H](O)[C@@H]1OP(=O)([O-])[O-])[C@@H](O)C(=O)NCCC(=O)NCCS
- ADP (MNXM40333; chebi:456216), C10H12N5O10P2, charge -3, SMILES NC1=NC=NC2=C1N=CN2[C@@H]1O[C@H](COP(=O)([O-])OP(=O)([O-])[O-])[C@@H](O)[C@H]1O
- perillyl-coenzyme A (MNXM736862; chebi:37002), C31H48N7O17P3S, charge 0, SMILES C=C(C)C1CC=C(C(=O)SCCNC(=O)CCNC(=O)[C@H](O)C(C)(C)COP(=O)(O)OP(=O)(O)OC[C@H]2O[C@@H](N3C=NC4=C3N=CN=C4N)[C@H](O)[C@@H]2OP(=O)(O)O)CC1
- phosphate (MNXM9; chebi:43474), HO4P, charge -2, SMILES [H]OP(=O)([O-])[O-]
- H2O (WATER; mnx:WATER), H2O, charge 0, SMILES [H]O[H]

The same reaction in each source database:
- ModelSEED rxn31508 (R_perillic_acid_CoA_ligase__ADP_forming_; R_R06367_c; R_perillic_acid_CoA_ligase_ADP_forming_): ATP + 2 CoA + H+ + 2 Perillic acid = H2O + ADP + Phosphate + 2 Perillyl-CoA
